Pathway: NAD(+) biosynthesis
Organism: Stutzerimonas stutzeri (strain A1501) (Pseudomonas stutzeri)

Class: Cofactor biosynthesis

Sub-pathway: NAD(+) from deamido-NAD(+) (ammonia route)
Step 1 of 1: NH(3)-dependent NAD(+) synthetase, gene nadE (PST_1831), UniProt A4VKK4, EC 6.3.1.5
  deamido-NAD(+) + NH4(+) + ATP = AMP + diphosphate + NAD(+) + H(+) [RHEA:21188]
  Function: Catalyzes the ATP-dependent amidation of deamido-NAD to form NAD. Uses ammonia as a nitrogen source.
  Evidence for the pathway: by sequence model
